Complex: HEPH-SLC40A1-TF complex
Species: Homo sapiens
Database: CORUM
Description: Apo-transferrin (iron-free) and holo-transferrin (iron-bound) play critical roles in the precise regulation of brain iron uptake at the endothelial cells of the blood–brain barrier. Apo-transferrin (TF) signals an iron-deficient environment, promoting iron release, whereas holo-transferrin (TF) reflects an iron-sufficient state and inhibits further iron release. Free iron is exported via ferroportin (SLC40A1), with hephaestin (HEPH) facilitating this process.
Functions: iron ion transport; multicellular organismal-level iron ion homeostasis
Cell line: HEK293 cells
Purification: coimmunoprecipitation; proximity ligation assay
Reference: PMID 37277838

Subunits (3):
- TF (transferrin): Serotransferrin
- SLC40A1 (solute carrier family 40 member 1): Ferroportin
- HEPH (hephaestin): Hephaestin
